MDM35 (SGD:S000007243)
GO-CAM causal activity model. Organism: Saccharomyces cerevisiae S288C.

Annotated activities:
- MDM35 acts in intermembrane phospholipid transfer [PMID 26235513]
- MDM35 acts in mitochondrial respiratory chain complex assembly [PMID 19703468]
- MDM35 acts in phospholipid transport [PMID 27354379]
- MDM35 acts in mitochondrion organization [PMID 11907266]
Other statements:
- MDM35 (located in cytoplasm) [PMID 14562095]
- MDM35 (located in mitochondrial intermembrane space) [PMID 17095012]
- MDM35 (located in mitochondrion) [PMID 24769239]
- MDM35 (located in nucleus) [PMID 14562095]